Reaction: UDP + H(+) + rutin = UDP-beta-L-rhamnose + quercetin 3-O-beta-D-glucofuranoside
Mass and charge balanced.
Compounds:
- UDP (MNXM1102128; chebi:58223), C9H11N2O12P2, charge -3, SMILES O=C1C=CN([C@@H]2O[C@H](COP(=O)([O-])OP(=O)([O-])[O-])[C@@H](O)[C@H]2O)C(=O)N1
- H(+) (MNXM1; mnx:PROTON), H, charge 1, SMILES [H+]
- rutin (MNXM738596; chebi:28527), C27H30O16, charge 0, SMILES C[C@@H]1O[C@@H](OC[C@H]2O[C@@H](OC3=C(C4=CC(O)=C(O)C=C4)OC4=C(C3=O)C(O)=CC(O)=C4)[C@H](O)[C@@H](O)[C@@H]2O)[C@H](O)[C@H](O)[C@H]1O
- UDP-beta-L-rhamnose (MNXM1104675; chebi:83836), C15H22N2O16P2, charge -2, SMILES C[C@@H]1O[C@H](OP(=O)([O-])OP(=O)([O-])OC[C@H]2O[C@@H](N3C=CC(=O)NC3=O)[C@H](O)[C@@H]2O)[C@H](O)[C@H](O)[C@H]1O
- quercetin 3-O-beta-D-glucofuranoside (MNXM731495; chebi:28299), C21H20O12, charge 0, SMILES O=C1C(O[C@@H]2O[C@H]([C@H](O)CO)[C@H](O)[C@H]2O)=C(C2=CC(O)=C(O)C=C2)OC2=C1C(O)=CC(O)=C2

The same reaction in each source database:
- ModelSEED: UDP-L-rhamnose + Isotrifoliin = UDP + Rutin

Names: UDP-L-rhamnose:flavonol-3-O-D-glucoside L-rhamnosyltransferase; R04900; flavonol-3-O-glucoside L-rhamnosyltransferase
EC numbers: 2.4.1.159 (flavonol-3-O-glucoside L-rhamnosyltransferase)
Source identifiers: ModelSEED rxn03351
MetaNetX MNXR152397
